Organism: Mus musculus
Source: CORUM
Purification: cross-linking studies
Reference: PMID 10913175

Subunits (1):
- Ptpra (protein tyrosine phosphatase receptor type A): Receptor-type tyrosine-protein phosphatase alpha

Complex: Ptpra homodimer complex
Based on surface cross-linking studies, the authors provide the first evidence that RPTPalpha homodimerizes efficiently on the cell surface via multiple domains, suggesting that dimerization-mediated negative regulation of RPTPalpha biological activity is likely to be physiologically relevant.
Functions: enzyme inhibitor activity; cytoplasm
